Subunit: CCL5
Organism: Homo sapiens

Complexes listed under this subunit:
- CCL5, CCR5 [PDB; PDB:6fgp, PDB:5uiw]
- CCL5 x2 [PDB; PDB:6aez, PDB:5l2u, PDB:2l9h, PDB:5cmd, PDB:1u4p, PDB:1hrj, PDB:6stk, PDB:2vxw]